hs6st1a (ZFIN:ZDB-GENE-050524-1)
Organism: Danio rerio
Type: Gene Ontology causal activity model

Annotated activities:
- hs6st1a has heparan sulfate 6-sulfotransferase activity [mutant phenotype: PMID 16009360]